Coumestrol (cpd07094) in ModelSEED biochemistry

formula C15H8O5, charge 0, mass 268.0; SMILES O=c1oc2cc(O)ccc2c2oc3cc(O)ccc3c12; InChIKey ZZIALNLLNHEQPJ-UHFFFAOYSA-N

KEGG C10205; MetaCyc CPD-11779

Formed in:
- Anhydroglycinol => Coumestrol (rxn07540)
- 2 H+ + 3-(2,4-dihydroxyphenyl)-4,7-dihydroxycoumarin <=> H2O + Coumestrol (rxn31871)
Consumed in:
- 4 H+ + Coumestrol => H2O + Anhydroglycinol (rxn33772)